Halofenate (USAN/INN)
KEGG drug D04411

[Properties]
- Formula: C19H17ClF3NO4
- Exact mass: 415.0798
- Mol weight: 415.79

[Efficacy]
- Antihyperlipidemic, Uricosuric

[Targets]
- NR1C3 (PPARG)

[Pathways of the targets]
- PPAR signaling pathway (hsa03320)

[Class]
- Hypolipidemic agent
- DG01946  Hypolipidemic agent
- DG01733  PPAR alpha agonist
- DG01547  Fibrate

[Classification]
- Drug groups > Hypolipidemic agent > DG01946  Hypolipidemic agent > DG01733  PPAR alpha agonist > DG01547  Fibrate
- Target-based classification of drugs > Nuclear receptors > Thyroid hormone like receptors > Peroxisome proliferator-activated receptor (PPAR) > NR1C3 (PPARG)

[Comment]
- Clofibrate derivative

[Cross-references]
- CAS: 26718-25-2
- PubChem: 47206290
- LigandBox: D04411
- NIKKAJI: J10.438H
